Relations of Homo sapiens MTDHP1 in Comparative Toxicogenomics Database, through Pathway Commons

MTDHP1 is affected by aristolochic acid A [PMID 33212167].